Pathway figure: Challenges and Future Trends in Atopic Dermatitis
Paper: Challenges and Future Trends in Atopic Dermatitis. Julius Garcia Gatmaitan, et al. Int J Mol Sci. 2023 Jul;24(14):11380. PMC10380015, F2
Automatic matches of the figure's words to Homo sapiens gene names (unchecked): IL1R1, IL33, ST2, MYD88, TRAF6, IL36A, IL18BP

Caption: (a) Members of the Interleukin-1 (IL-1) family of cytokines and their receptors inside a keratinocyte. To exert its pro-inflammatory effect, Interleukin-1 alpha (IL-1α) and Interleukin-1 beta (IL-1β) bind to Interleukin-1 receptor type 1 (IL-1R1) and recruits Interleukin-1 receptor accessory protein (IL-1R3). Interleukin-1 receptor antagonist (Il-1Ra) is a natural anti-inflammatory protein that suppresses the pro-inflammatory effect of Interleukin-1. Interleukin-33 (IL-33) binds to receptor ST2 and further recruits Interleukin-1 receptor accessory protein (IL-1R3) to exert its pro-inflammatory effect. Interleukin-36 alpha (IL-36α), Interleukin-36 beta (IL-36β), and Interleukin-36 gamma (IL-36γ) bind to Interleukin-36 receptor (IL-36R) and recruit Interleukin-1 receptor accessory protein (IL-1R3) to induce inflammation, while Interleukin-36 receptor antagonist (IL-36Ra) and Interleukin-18 (IL-18) suppress this binding. IL-18 cytokine binds to interleukin-18 receptor alpha (1L18Rα) and recruits interleukine-18 receptor beta (1L18Rβ) to stimulate the production of IFN-γ, inducing a Th2 and Th1 response. Interleukin-18 binding protein (IL18-BP) regulates its pro-inflammatory activity by creating a negative feedback mechanism by sequestering the cytokine Interleukin 37 (IL-37) to bind to interleukin-18 receptor alpha (1L18Rα) and restrict the interleukin-18 receptor (1L-18R)-dependent inflammation and inhibiting its pro-inflammatory cytokine production. The binding of these cytokines to these specific ligands results in activation of NFKB or MAPK signaling pro-inflammatory gene expression through MyD88, IRAF, and/or TRAF6 signaling mechanisms. MyD88, Myeloid differentiation primary response 88; IRAF, interferon regulatory factor; TRAF6, TNF-receptor-associated factor 6; NFKB, Nuclear factor kappa-light-chain-enhancer of activated B cells; MAPK, mitogen-activated protein kinase 11. This figure was created with Biorender at www.biorender.com. (b) Mechanism of action of different drugs acting on the members of the Interleukin-1 (IL-1) family of cytokines and their receptors inside a keratinocyte. Bermekimab, a fully human monoclonal antibody that targets IL-1α. Canakinumab, a fully human monoclonal antibody against IL-1β. Gevokizumab, a neutralizing humanized monoclonal antibody specific to IL-1β. Etokimab is a humanized anti-IL-33 monoclonal antibody. Itepekimab (REGN3500) is an anti-IL33 antibody. Tozorakimab (MEDI3506) inhibits IL33 signaling via IL33R/ST2 pathway. Astegolimab, a fully human IgG2 monoclonal antibody that binds to ST2. Spesolimab, an antibody against IL36R. Tadekinig alfa is human recombinant IL-18-binding protein that neutralizes IL-18. MyD88, Myeloid differentiation primary response 88; IRAF, interferon regulatory factor; TRAF6, TNF-receptor-associated factor 6; NFKB, Nuclear factor kappa-light-chain-enhancer of activated B cells; MAPK, mitogen-activated protein kinase 11. This figure was created with Biorender at www.biorender.com.
